CMP-3-deoxy-D-manno-octulosonate biosynthesis in Burkholderia orbicola (strain AU 1054)

Class: Nucleotide-sugar biosynthesis

Sub-pathway: CMP-3-deoxy-D-manno-octulosonate from 3-deoxy-D-manno-octulosonate and CTP
Step 1 of 1: 3-deoxy-manno-octulosonate cytidylyltransferase, gene kdsB (Bcen_1935), UniProt Q1BU67, EC 2.7.7.38
  3-deoxy-alpha-D-manno-oct-2-ulosonate + CTP = CMP-3-deoxy-beta-D-manno-octulosonate + diphosphate [RHEA:23448]
  Location: Cytoplasm
  Evidence for the pathway: by sequence model
